(R)-2-Hydroxyglutarate (cpd00795) in ModelSEED biochemistry

formula C5H6O5, charge -2, mass 146.0; SMILES O=C([O-])CC[C@@H](O)C(=O)[O-]; InChIKey HWXBTNAVRSUOJR-GSVOUGTGSA-L

Synonyms: (2R)-2-hydroxypentanedioate; (R)-2-hydroxyglutaric acid; (R)-2-hydroxypentanedioic acid; (R)-Hydroxyglutarate; D-2-hydroxyglutarate

KEGG C01087; MetaCyc R-2-HYDROXYGLUTARATE; ChEBI 15801

Formed in:
- 2-Oxoglutarate + (S)-3-Hydroxybutanoate <=> Acetoacetate + (R)-2-Hydroxyglutarate (rxn02306, EC 1.1.99.24)
- H2O + Glyoxalate + Propionyl-CoA => CoA + H+ + (R)-2-Hydroxyglutarate (rxn15092, EC 2.3.3.11)
- 2-Oxoglutarate + FADH2 => FAD + (R)-2-Hydroxyglutarate (rxn15407, EC 1.1.99.2)
- 2-Oxoglutarate + 4-Hydroxybutanoate <=> 4-Oxobutanoate + (R)-2-Hydroxyglutarate (rxn40978, EC 1.1.99.24)
- O2 + 2-Oxoadipate => CO2 + (R)-2-Hydroxyglutarate (rxn59006)
Consumed in:
- Acetyl-CoA + (R)-2-Hydroxyglutarate <=> Acetate + 2-Hydroxyglutaryl-CoA (rxn15438, EC 2.8.3.12)
- NAD + (R)-2-Hydroxyglutarate <=> NADH + 2-Oxoglutarate + H+ (rxn15726, EC 1.1.1.95, 1.1.99.2)
- (R)-2-Hydroxyglutarate + A <=> 2-Oxoglutarate + AH2 (rxn40333, EC 1.1.99.39)
- Pyruvate + (R)-2-Hydroxyglutarate <=> 2-Oxoglutarate + D-Lactate (rxn41213, EC 1.1.99.40)
- (R)-2-Hydroxyglutarate + Acceptor <=> 2-Oxoglutarate + Donor-H2 (rxn42903, EC 1.1.99.39)
- Oxaloacetate + (R)-2-Hydroxyglutarate <=> 2-Oxoglutarate + D-Malate (rxn47593)
- (R)-2-Hydroxyglutarate + Sulfur-Acceptors <=> 2-Oxoglutarate + 2 H+ + Donor-H2 (rxn50789)
- NADP + (R)-2-Hydroxyglutarate <=> NADPH + 2-Oxoglutarate + H+ (rxn53096)